Pathway figure: FGMD: A novel approach for functional gene module detection in cancer
Paper: FGMD: A novel approach for functional gene module detection in cancer. Daeyong Jin, et al. PLoS One. 2017;12(12):e0188900. PMC5731741, F4
Possible Homo sapiens genes, matched automatically to the figure's text: BIN2, TYMP, NCF1B, FMNL1, NCF1C, SIGLEC1, IFFO1, GIMAP7, DOCK8, LILRB1, WDFY4, ADAP2, CLEC4E, TLR7, TLR1, IL16, CD180, MS4A6A, NCF1, ARHGAP9, TLR4, DOK3, PIK3R5, IGSF6, TAGAP, GAB3, GIMAP1, HCK, RCSD1, NLRC4, TLR8, ITGB7, CD37, PIK3CG, LILRB4, GIMAP5, MYO1G, CCR5, KCNAB2, NPL, TFEC, CMKLR1, CD300LF, CSF2RB, MNDA, SIRPB2, SLA, SLC9A9, IKZF1, HCLS1, TNFRSF9, DOK2, SNX20, GIMAP8, GPRIN3, APBB1IP, TNFRSF18, PRDM1, TMEM150B, LHFPL2, GPR84, MPEG1, ITGA4, CD68, TMC8, ARHGEF6, FGL2, MYO1F, LILRB2, SLC37A2, GAL3ST4, PTPN22, SIRPB1, TMEM106A, CCRL2, LYZ

Caption: In this network, nodes represent genes: yellow nodes indicate OVC genes supported by DigSee [], purple nodes indicate cancer genes obtained from http://www.bushmanlab.org/links/genelists, and green nodes indicate the remaining genes. A red line indicates that the PCC value between genes is larger than 0.832 (the seed threshold) and a gray line indicates that the PCC value between genes is larger than 0.579 (0.1%). A purple line indicates that the linked genes are enriched together with at least one function, and a dotted ellipse includes genes enriched in the same pathway.
